Oxidative Phosphorylation in Escherichia coli 'BL21-Gold(DE3)pLysS AG'
Subsystem of iECBD_1354, a genome-scale metabolic model of Escherichia coli 'BL21-Gold(DE3)pLysS AG'. It holds 50 reactions and 95 genes.

reaction | equation | compartment | EC | gene rule | PMID
ATP synthase (four protons for one ATP) (periplasm) | ADP [cytosol] + 4 H+ [periplasm] + Phosphate [cytosol] <=> ATP [cytosol] + H2O [cytosol] + 3 H+ [cytosol] | several | 3.6.3.14 | ((ECBD_4296 and ECBD_4295 and ECBD_4294) and (ECBD_4301 and ECBD_4300 and ECBD_4299 and ECBD_4298 and ECBD_4297) and ECBD_4293) or ((ECBD_4296 and ECBD_4295 and ECBD_4294) and (ECBD_4301 and ECBD_4300 and ECBD_4299 and ECBD_4298 and ECBD_4297)) | -
Gamma-butyrobetainyl-CoA: carnitine CoA transferase | Gamma-butyrobetainyl-CoA + L-Carnitine <=> L-Carnitinyl-CoA + Gamma-butyrobetaine | cytosol | 2.8.3.21 | caiB | -
Carnitine-CoA racemase | L-Carnitinyl-CoA <=> D-carnitinyl-CoA | cytosol | 5.1.1 | ECBD_3579 | -
Crotonobetainyl-CoA: carnitine CoA transferase | L-Carnitine + Crotonobetainyl-CoA <=> L-Carnitinyl-CoA + Crotonobetaine | cytosol | 2.8.3.21 | caiB | -
Carnityl-CoA dehydratse | L-Carnitinyl-CoA <=> Crotonobetainyl-CoA + H2O | cytosol | 4.2.1.149 | ECBD_3579 | -
Crotonobetaine-CoA Ligase | ATP + CoA + Crotonobetaine => ADP + Crotonobetainyl-CoA + Phosphate | cytosol | - | ECBD_3578 | -
Carnitine-CoA Ligase | ATP + CoA + L-Carnitine => ADP + L-Carnitinyl-CoA + Phosphate | cytosol | - | ECBD_3578 | -
Cytochrome oxidase bd (ubiquinol-8: 2 protons) (periplasm) | 2 H+ [cytosol] + 0.5 O2 [cytosol] + Ubiquinol-8 [cytosol] => H2O [cytosol] + 2 H+ [periplasm] + Ubiquinone-8 [cytosol] | several | - | (ECBD_2617 and ECBD_2616) or (ECBD_2928 and ECBD_2927) | -
D-Carnitine-CoA Ligase | ATP + CoA + D-Carnitine => ADP + D-carnitinyl-CoA + Phosphate | cytosol | - | ECBD_3578 | -
Cytochrome oxidase bo3 (ubiquinol-8: 4 protons) (periplasm) | 4 H+ [cytosol] + 0.5 O2 [cytosol] + Ubiquinol-8 [cytosol] => H2O [cytosol] + 4 H+ [periplasm] + Ubiquinone-8 [cytosol] | several | - | ECBD_3229 and ECBD_3228 and ECBD_3227 and ECBD_3226 | -
Formate dehydrogenase (quinone-8) (periplasm) | Formate [periplasm] + 2 H+ [cytosol] + Ubiquinone-8 [cytosol] => CO2 [periplasm] + H+ [periplasm] + Ubiquinol-8 [cytosol] | several | - | (ECBD_4133 and ECBD_4132 and ECBD_2165) or (ECBD_2165 and ECBD_2164 and ECBD_2163) | -
Glycerol-3-phosphate dehydrogenase (ubiquinone-8) | Glycerol 3-phosphate + Ubiquinone-8 => Dihydroxyacetone phosphate + Ubiquinol-8 | cytosol | - | (ECBD_1419 and ECBD_1418 and ECBD_1417) or ECBD_0316 | -
Glucose dehydrogenase (ubiquinone-8 as acceptor) (periplasm) | D-Glucose [periplasm] + H2O [periplasm] + Ubiquinone-8 [cytosol] => D-Gluconate [periplasm] + H+ [periplasm] + Ubiquinol-8 [cytosol] | several | - | ECBD_3495 or ECBD_2786 | -
Hydrogenase (ubiquinone-8: 2 protons) (periplasm) | Hydrogen [cytosol] + 2 H+ [cytosol] + Ubiquinone-8 [cytosol] => 2 H+ [periplasm] + Ubiquinol-8 [cytosol] | several | - | (ECBD_2623 and ECBD_2622 and ECBD_2621) or (ECBD_0744 and ECBD_0743 and ECBD_0742 and ECBD_0741) or (ECBD_1006 and ECBD_1005 and ECBD_1004 and ECBD_1003 and ECBD_1002 and ECBD_1001) | -
L-Lactate dehydrogenase (ubiquinone) | L-Lactate + Ubiquinone-8 => Pyruvate + Ubiquinol-8 | cytosol | 1.1.2.3 | ECBD_0120 or (ECBD_3351 and ECBD_3350 and ECBD_3349) | -
Pyruvate oxidase | H2O + Pyruvate + Ubiquinone-8 => Acetate + CO2 + Ubiquinol-8 | cytosol | - | ECBD_2723 | -
D-lactate dehydrogenase | D-Lactate + Ubiquinone-8 => Pyruvate + Ubiquinol-8 | cytosol | - | ECBD_1525 | -
NAD transhydrogenase | NAD+ + NADPH => NADH + NADP+ | cytosol | 1.6.1.3, 1.6.1.2, 1.6.1.1 | ECBD_4062 or (ECBD_2044 and ECBD_2043) | -
NADH dehydrogenase (ubiquinone-8 & 3 protons) (periplasm) | 4 H+ [cytosol] + NADH [cytosol] + Ubiquinone-8 [cytosol] => 3 H+ [periplasm] + NAD+ [cytosol] + Ubiquinol-8 [cytosol] | several | 1.6.5.3 | ECBD_1385 and ECBD_1384 and ECBD_1383 and ECBD_1382 and ECBD_1381 and ECBD_1380 and ECBD_1379 and ECBD_1378 and ECBD_1377 and ECBD_1376 and ECBD_1375 and ECBD_1374 and ECBD_1373 | -
NADH dehydrogenase (ubiquinone-8 ) | H+ + NADH + Ubiquinone-8 => NAD+ + Ubiquinol-8 | cytosol | - | ECBD_2492 | -
NADPH Quinone Reductase (Ubiquinone-8) | H+ + NADPH + Ubiquinone-8 => NADP+ + Ubiquinol-8 | cytosol | - | ECBD_0711 | -
Nitrate reductase (Ubiquinol-8) (periplasm) | 2 H+ [cytosol] + Nitrate [cytosol] + Ubiquinol-8 [cytosol] => H2O [cytosol] + 2 H+ [periplasm] + Nitrite [cytosol] + Ubiquinone-8 [cytosol] | several | - | (ECBD_2173 and ECBD_2172 and ECBD_2171 and ECBD_2170) or (ECBD_2394 and ECBD_2393 and ECBD_2392 and ECBD_2391) | -
Nitrite Reductase (NADH) | 5 H+ + 3 NADH + Nitrite => 2 H2O + 3 NAD+ + Ammonium | cytosol | 1.7.1.4, 1.7.1.15 | ECBD_0383 and ECBD_0382 | -
Polyphosphate kinase | ATP + Diphosphate <=> ADP + Inorganic triphosphate | cytosol | - | ECBD_1187 | -
Polyphosphate kinase | ATP + Phosphate <=> ADP + Diphosphate | cytosol | - | ECBD_1187 | -
Quinol monooxygenase (Ubiquinol-8) | 2 O2 + Ubiquinol-8 => 2 H+ + 2 Superoxide anion + Ubiquinone-8 | cytosol | - | ECBD_0710 | -
Succinate dehydrogenase (irreversible) | Ubiquinone-8 + Succinate => Fumarate + Ubiquinol-8 | cytosol | - | ECBD_2939 and ECBD_2938 and ECBD_2937 and ECBD_2936 | -
NAD(P) transhydrogenase (periplasm) | 2 H+ [periplasm] + NADH [cytosol] + NADP+ [cytosol] => 2 H+ [cytosol] + NAD+ [cytosol] + NADPH [cytosol] | several | 1.6.1.1 | ECBD_2044 and ECBD_2043 | -
Thioredoxin reductase (NADPH) | H+ + NADPH + Oxidized thioredoxin => NADP+ + Reduced thioredoxin | cytosol | 1.8.1.9, 1.6.4.5 | (ECBD_4259 and ECBD_2707) or (ECBD_2707 and ECBD_1098) | -
Cytochrome oxidase bd (menaquinol-8: 2 protons) (periplasm) | 2 H+ [cytosol] + Menaquinol 8 [cytosol] + 0.5 O2 [cytosol] => H2O [cytosol] + 2 H+ [periplasm] + Menaquinone 8 [cytosol] | several | - | ECBD_2617 and ECBD_2616 | -
Formate Dehydrogenase (menaquinone-8) (periplasm) | Formate [periplasm] + 2 H+ [cytosol] + Menaquinone 8 [cytosol] => CO2 [periplasm] + H+ [periplasm] + Menaquinol 8 [cytosol] | several | - | (ECBD_2165 and ECBD_2164 and ECBD_2163) or (ECBD_4133 and ECBD_4132 and ECBD_2165) | -
Dimethyl sulfoxide reductase (Menaquinol 8) | Dimethyl sulfoxide + Menaquinol 8 => Dimethyl sulfide + H2O + Menaquinone 8 | cytosol | - | ECBD_2059 and ECBD_2058 and ECBD_2057 and ECBD_2056 | -
Glycerol-3-phosphate dehydrogenase (menaquinone-8) | Glycerol 3-phosphate + Menaquinone 8 => Dihydroxyacetone phosphate + Menaquinol 8 | cytosol | - | ECBD_1419 and ECBD_1418 and ECBD_1417 | -
Dimethyl sulfoxide reductase (Menaquinol 8) (periplasm) | Dimethyl sulfoxide [periplasm] + Menaquinol 8 [cytosol] => Dimethyl sulfide [periplasm] + H2O [periplasm] + Menaquinone 8 [cytosol] | several | - | ECBD_1766 and ECBD_1765 | -
Hydrogenase (menaquinone8: 2 protons) (periplasm) | Hydrogen [cytosol] + 2 H+ [cytosol] + Menaquinone 8 [cytosol] => 2 H+ [periplasm] + Menaquinol 8 [cytosol] | several | - | (ECBD_2623 and ECBD_2622 and ECBD_2621) or (ECBD_0744 and ECBD_0743 and ECBD_0742 and ECBD_0741) | -
Nitrate reductase (Menaquinol-8) (periplasm) | 2 H+ [cytosol] + Menaquinol 8 [cytosol] + Nitrate [cytosol] => H2O [cytosol] + 2 H+ [periplasm] + Menaquinone 8 [cytosol] + Nitrite [cytosol] | several | - | (ECBD_2173 and ECBD_2172 and ECBD_2171 and ECBD_2170) or (ECBD_2394 and ECBD_2393 and ECBD_2392 and ECBD_2391) | -
L-Lactate dehydrogenase (menaquinone) | L-Lactate + Menaquinone 8 => Menaquinol 8 + Pyruvate | cytosol | 1.1.2.3 | ECBD_0120 or (ECBD_3351 and ECBD_3350 and ECBD_3349) | -
Quinol monooxygenase (menaquinol 8) | Menaquinol 8 + 2 O2 => 2 H+ + Menaquinone 8 + 2 Superoxide anion | cytosol | - | ECBD_0710 | -
NADH dehydrogenase (menaquinone-8 & 0 protons) | H+ + Menaquinone 8 + NADH => Menaquinol 8 + NAD+ | cytosol | - | ECBD_2492 | -
Trimethylamine N-oxide reductase (menaquinol 8) | H+ + Menaquinol 8 + Trimethylamine N-oxide => H2O + Menaquinone 8 + Trimethylamine | cytosol | - | ECBD_2059 and ECBD_2058 and ECBD_2057 and ECBD_2056 | -
NADH dehydrogenase (menaquinone-8 & 3 protons) (periplasm) | 4 H+ [cytosol] + Menaquinone 8 [cytosol] + NADH [cytosol] => 3 H+ [periplasm] + Menaquinol 8 [cytosol] + NAD+ [cytosol] | several | 1.6.5.3 | ECBD_1385 and ECBD_1384 and ECBD_1383 and ECBD_1382 and ECBD_1381 and ECBD_1380 and ECBD_1379 and ECBD_1378 and ECBD_1377 and ECBD_1376 and ECBD_1375 and ECBD_1374 and ECBD_1373 | -
Trimethylamine N-oxide reductase (menaquinol 8) (periplasm) | H+ [periplasm] + Menaquinol 8 [cytosol] + Trimethylamine N-oxide [periplasm] => H2O [periplasm] + Menaquinone 8 [cytosol] + Trimethylamine [periplasm] | several | - | (ECBD_2598 and ECBD_2597) or (ECBD_1766 and ECBD_1765) | -
NADPH Quinone Reductase (Menaquinone-8) | H+ + Menaquinone 8 + NADPH => Menaquinol 8 + NADP+ | cytosol | - | ECBD_0711 | -
Dimethyl sulfoxide reductase (Demethylmenaquinol 8) (periplasm) | 2-Demethylmenaquinol 8 [cytosol] + Dimethyl sulfoxide [periplasm] => 2-Demethylmenaquinone 8 [cytosol] + Dimethyl sulfide [periplasm] + H2O [periplasm] | several | - | ECBD_1766 and ECBD_1765 | -
Glycerol-3-phosphate dehydrogenase (demethylmenaquinone-8) | 2-Demethylmenaquinone 8 + Glycerol 3-phosphate => 2-Demethylmenaquinol 8 + Dihydroxyacetone phosphate | cytosol | 1.1.99.5 | ECBD_1419 and ECBD_1418 and ECBD_1417 | -
Trimethylamine N-oxide reductase (demethylmenaquinol 8) (periplasm) | 2-Demethylmenaquinol 8 [cytosol] + H+ [periplasm] + Trimethylamine N-oxide [periplasm] => 2-Demethylmenaquinone 8 [cytosol] + H2O [periplasm] + Trimethylamine [periplasm] | several | - | (ECBD_2598 and ECBD_2597) or (ECBD_1766 and ECBD_1765) | -
Hydrogenase (Demethylmenaquinone-8: 2 protons) (periplasm) | 2-Demethylmenaquinone 8 [cytosol] + Hydrogen [cytosol] + 2 H+ [cytosol] => 2-Demethylmenaquinol 8 [cytosol] + 2 H+ [periplasm] | several | 1.18.99.1 | (ECBD_2623 and ECBD_2622 and ECBD_2621) or (ECBD_0744 and ECBD_0743 and ECBD_0742 and ECBD_0741) | -
NADH dehydrogenase (demethylmenaquinone-8 & 3 protons) (periplasm) | 2-Demethylmenaquinone 8 [cytosol] + 4 H+ [cytosol] + NADH [cytosol] => 2-Demethylmenaquinol 8 [cytosol] + 3 H+ [periplasm] + NAD+ [cytosol] | several | 1.6.5.3 | ECBD_1385 and ECBD_1384 and ECBD_1383 and ECBD_1382 and ECBD_1381 and ECBD_1380 and ECBD_1379 and ECBD_1378 and ECBD_1377 and ECBD_1376 and ECBD_1375 and ECBD_1374 and ECBD_1373 | -
NADH dehydrogenase (demethylmenaquinone-8 & 0 protons) | 2-Demethylmenaquinone 8 + H+ + NADH => 2-Demethylmenaquinol 8 + NAD+ | cytosol | - | ECBD_2492 | -
NADPH Quinone Reductase (2-Demethylmenaquinone-8) | 2-Demethylmenaquinone 8 + H+ + NADPH => 2-Demethylmenaquinol 8 + NADP+ | cytosol | - | ECBD_0711 | -